Pyridoxine 5'-phosphate biosynthesis in Salmonella paratyphi B (strain ATCC BAA-1250 / SPB7)

Class: Cofactor biosynthesis

Sub-pathway: pyridoxine 5'-phosphate from D-erythrose 4-phosphate
Step 1 of 5: D-erythrose-4-phosphate dehydrogenase, gene epd (SPAB_03828), UniProt A9N3Q6, EC 1.2.1.72
  D-erythrose 4-phosphate + NAD(+) + H2O = 4-phospho-D-erythronate + NADH + 2 H(+) [RHEA:12056]
  Location: Cytoplasm
  Function: Catalyzes the NAD-dependent conversion of D-erythrose 4-phosphate to 4-phosphoerythronate.
  Evidence for the pathway: by sequence model
Step 2 of 5: Erythronate-4-phosphate dehydrogenase, gene pdxB (SPAB_00600), UniProt A9N474, EC 1.1.1.290
  4-phospho-D-erythronate + NAD(+) = (R)-3-hydroxy-2-oxo-4-phosphooxybutanoate + NADH + H(+) [RHEA:18829]
  Location: Cytoplasm
  Evidence for the pathway: by sequence model
Step 3 of 5: Phosphoserine aminotransferase, gene serC (SPAB_02539), UniProt A9N7V7, EC 2.6.1.52
  O-phospho-L-serine + 2-oxoglutarate = 3-phosphooxypyruvate + L-glutamate [RHEA:14329]
  4-(phosphooxy)-L-threonine + 2-oxoglutarate = (R)-3-hydroxy-2-oxo-4-phosphooxybutanoate + L-glutamate [RHEA:16573]
  Cofactors: pyridoxal 5'-phosphate
  Location: Cytoplasm
  Function: Catalyzes the reversible conversion of 3-phosphohydroxypyruvate to phosphoserine and of 3-hydroxy-2-oxo-4-phosphonooxybutanoate to phosphohydroxythreonine.
  Evidence for the pathway: by sequence model
